# High-throughput cluster 195
Organism: Saccharomyces cerevisiae S288C
Source: YHTP2008, clusters from affinity purification and mass spectrometry

Subunits:
DED1
IML1
SEC1